Kinetic measurements of one enzymatic reaction
Arabidopsis thaliana: enzyme, TAAC (Q9M024). Source: Identification, expression, and functional analyses of a thylakoid ATP/ADP carrier from Arabidopsis (PMID 17261580).
  forward direction; rate law Michaelis-Menten; recombinant; pH 7, 30 °C; concentration(CCCP) 0.0001 M, Km(ADP) 5.5e-05 M, concentration(ADP) 0 to 0.00025 M, Vmax 1.444e-10 mol s^-1 g^-1
Arabidopsis thaliana: enzyme, BT1 (Q9SUV1). Source: Characterization of the Arabidopsis Brittle1 transport protein and impact of reduced activity on plant metabolism (PMID 18564385).
  forward direction
Arabidopsis thaliana:
  forward direction; rate law Michaelis-Menten; recombinant; pH 7, 30 °C; concentration(ADP) 0 to 0.00025 M, Km(ADP) 4.5e-05 M, Vmax 1.472e-10 mol s^-1 g^-1

Reaction: ADP <-> ADP (SABIO-RK)